MNXR118360: 3-amino-4-hydroxybenzaldehyde synthase

Reaction: diphosphate + NAD(P) + 3-amino-4-hydroxybenzaldehyde + AMP = NAD(P)H + ATP + 3-amino-4-hydroxybenzoate
Not balanced or not checked.
Compounds:
- diphosphate (MNXM11; chebi:33019), HO7P2, charge -3, SMILES [H]OP(=O)([O-])OP(=O)([O-])[O-]
- NAD(P) (MNXM137; metacycM:NAD-P-OR-NOP), C21H25N7O14P2*, charge -1, SMILES [*]O[C@@H]1[C@H](O)[C@@H](COP(=O)([O-])OP(=O)([O-])OC[C@H]2O[C@@H]([N+]3=CC=CC(C(N)=O)=C3)[C@H](O)[C@@H]2O)O[C@H]1N1C=NC2=C(N)N=CN=C21
- 3-amino-4-hydroxybenzaldehyde (MNXM14521; chebi:78237), C7H7NO2, charge 0, SMILES NC1=C(O)C=CC(C=O)=C1
- AMP (MNXM728294; chebi:456215), C10H12N5O7P, charge -2, SMILES NC1=NC=NC2=C1N=CN2[C@@H]1O[C@H](COP(=O)([O-])[O-])[C@@H](O)[C@H]1O
- NAD(P)H (MNXM162231; metacycM:NADH-P-OR-NOP), C21H26N7O14P2*, charge -2, SMILES [*]O[C@@H]1[C@H](O)[C@@H](COP(=O)([O-])OP(=O)([O-])OC[C@H]2O[C@@H](N3C=CCC(C(N)=O)=C3)[C@H](O)[C@@H]2O)O[C@H]1N1C=NC2=C1N=CN=C2N
- ATP (MNXM3; chebi:30616), C10H12N5O13P3, charge -4, SMILES NC1=NC=NC2=C1N=CN2[C@@H]1O[C@H](COP(=O)([O-])OP(=O)([O-])OP(=O)([O-])[O-])[C@@H](O)[C@H]1O
- 3-amino-4-hydroxybenzoate (MNXM5513; chebi:60005), C7H6NO3, charge -1, SMILES NC1=CC(C(=O)[O-])=CC=C1O

The same reaction in each source database:
- MetaCyc RXN-13867 (3-amino-4-hydroxybenzaldehyde synthase): 3-amino-4-hydroxybenzoate + ATP + NAD(P)H + H+ => 3-amino-4-hydroxybenzaldehyde + AMP + NAD(P)+ + diphosphate
- ModelSEED rxn46069 (3-amino-4-hydroxybenzaldehyde synthase): ATP + 3,4-AHBA + NADH-P-OR-NOP = PPi + AMP + 3-amino-4-hydroxybenzaldehyde + NAD-P-OR-NOP
